Lipoprotein biosynthesis (signal peptide cleavage) in Leptospira borgpetersenii serovar Hardjo-bovis (strain JB197)

Class: Protein modification

Member: Lipoprotein signal peptidase, gene lspA (LBJ_2262), UniProt Q04QT4, EC 3.4.23.36
  Release of signal peptides from bacterial membrane prolipoproteins. Hydrolyzes -Xaa-Yaa-Zaa-|-(S,diacylglyceryl)Cys-, in which Xaa is hydrophobic (preferably Leu), and Yaa (Ala or Ser) and Zaa (Gly or Ala) have small, neutral side chains.
  Location: Cell inner membrane; Multi-pass membrane protein
  Evidence for the pathway: by sequence model
